MNXR207139: reaction in the MetaNetX namespace

Reaction: alpha-D-Ribose 5-phosphate (MNXM1560737) [side 1] = alpha-D-Ribose 5-phosphate (MNXM1560737) [side 2]
Mass and charge balanced. Transport between compartments.
Compounds:
- alpha-D-Ribose 5-phosphate (MNXM1560737; vmhM:r5p), C5H9O8P, charge -2, SMILES O=P([O-])([O-])OC[C@@H]1O[C@@H](O)[C@@H](O)[C@H]1O

The same reaction in each source database:
- VMH r0840: alpha-D-Ribose 5-phosphate [cytosol] => alpha-D-Ribose 5-phosphate [endoplasmic reticulum]
